Organism: Homo sapiens

Regulation collected from pathway and interaction resources:
- RHOA (Transforming protein RhoA) acts on [this gene product] [BioGRID, HINT, HPRD, InnateDB, IntAct, Lit-BM-17, REACH, SPIKE; PMID 11149925, 20628200, 10489445, 11368848, 14749388, 17353931, 20711218, 26719334, 35271311, 9194563, 25416956, 15659383, 9490022, 29307615, 16189514]
- PRKCA (Protein kinase C alpha type) inhibits [this gene product] [HPRD, NCI-PID, PhosphoSite, REACH, RLIMS-P, SIGNOR, Sparser, Wang, iPTMnet; PMID 17636025, 20472934, 22918940, 23776598, 34133221, 17197445, 19581409, 20347589, 25924946, 34282767]
- PAK1 (Serine/threonine-protein kinase PAK 1) inhibits (majority of sources) or activates [this gene product] [NCI-PID, PhosphoNetworks, PhosphoPoint, PhosphoSite, REACH, SIGNOR, Sparser, Wang, iPTMnet, phosphoELM; PMID 15225553, 18768928, 20028975, 24820414, 29121646, 29873699, 32003021, 29307615]
- RDX (Radixin) inhibits [this gene product] [ACSN, BioGRID, HINT, HPRD, SPIKE; PMID 10047517, 12045227, 9287351, 9681826]
- SRC (Proto-oncogene tyrosine-protein kinase Src) inhibits [this gene product] [PhosphoSite, REACH, SIGNOR, Sparser, iPTMnet; PMID 16943322, 29307615]
- FER (Tyrosine-protein kinase Fer) inhibits [this gene product] [SIGNOR; PMID 21122136]
- PLK1 (Serine/threonine-protein kinase PLK1) activates [this gene product] [SIGNOR; PMID 38355643]
- PLXNB3 (Plexin-B3) activates [this gene product] [SIGNOR; PMID 20696765]
- PRKACA (cAMP-dependent protein kinase catalytic subunit alpha) inhibits (majority of sources) or activates [this gene product] [KEGG, PhosphoSite, SIGNOR, iPTMnet, phosphoELM; PMID 18768928]
- PTPN12 (Tyrosine-protein phosphatase non-receptor type 12) activates [this gene product] [SIGNOR; PMID 25666508]
- RNF128 (E3 ubiquitin-protein ligase RNF128) activates [this gene product] [SIGNOR; PMID 17114425]
- Signalling regulators without a cited paper, each acts on [this gene product]: BRSK2 [PhosphoSite]
- hsa-miR-151a-5p targets the mRNA of [this gene product] [miRTarBase; PMID 20305651, 22928040, 26761212]
- hsa-miR-16 targets the mRNA of [this gene product] [miRTarBase; PMID 26761212]
- Phosphorylation at Tyr27 by SRC [PhosphoSite]
- Phosphorylation at Ser34 by PRKCA [HPRD, PhosphoSite, REACH, SIGNOR; PMID 25924946]
- Phosphorylation at Thr91 by PLK1 [SIGNOR; PMID 38355643]
- Phosphorylation at Ser96 by PRKCA [PhosphoSite, REACH, RLIMS-P, Sparser; PMID 19581409, 20347589, 23776598, 34282767]
- Phosphorylation at Ser101 by PAK1 [KEA, NCI-PID, PhosphoSite, REACH, SIGNOR, Sparser, phosphoELM; PMID 15225553, 29307615]
- Phosphorylation at Tyr156 by SRC [PhosphoSite, REACH, SIGNOR, Sparser; PMID 16943322, 29307615]
- Phosphorylation at Ser174 by PAK1 [KEA, NCI-PID, PhosphoNetworks, PhosphoSite, REACH, SIGNOR, Sparser, phosphoELM; PMID 15225553, 29121646, 29307615]; PRKACA [PhosphoSite, SIGNOR, phosphoELM; PMID 18768928]; BRSK2 [PhosphoSite]
- Phosphorylation at Ser176 by PAK1 [PhosphoSite]
- Binding partners, no direction known: ACTL6A [HPRD, SPIKE; PMID 16169070]; [this gene product] [HINT, HPRD; PMID 11320308, 11513578, 12454455, 14747703, 17353931, 17452789, 9195882]; CASP3 [HINT, InnateDB; PMID 18723680, 19559631]; CASP7 [HINT, InnateDB; PMID 18723680, 19559631]; CDKN1B [HPRD, SPIKE; PMID 16169070]; FEN1 [HPRD, SPIKE; PMID 16169070]; JUP [HPRD, SPIKE; PMID 16169070]; NEDD4L [HPRD, SPIKE; PMID 16169070]; NGFR [HINT, KEGG; PMID 26646181, 38253689]; RAC2 [HINT, HPRD, InnateDB, Lit-BM-17, SPIKE; PMID 11368848, 11513578, 9490022, 16189514]; RHOC [HINT, SPIKE; PMID 17353931, 35271311, 17145710]; RHOG [HINT, InnateDB; PMID 11368848, 33513601, 35271311]; RHOH [BioGRID, InnateDB, Lit-BM-17; PMID 11809807, 11368848]; SH3GL3 [HPRD, SPIKE; PMID 16169070, 16713569]; ST3GAL4 [HPRD, SPIKE; PMID 16169070]; VAV1 [HPRD, MPPI; PMID 10664460]

Intercellular roles and location: intracellular
SIGNOR pathways: Axon guidance
NetPath pathways: Tumor necrosis factor (TNF) alpha

Target: ARHGDIA
Identifier: P52565
Protein name: Rho GDP-dissociation inhibitor 1